One subsystem of Published model iRS1563, a genome-scale metabolic model of Zea mays: 1 reaction and 3 genes.
The model file names no subsystems; reactions are grouped by the subsystem or pathway that their identifiers have in BiGG, VMH, KEGG or MetaCyc, so a group may be only a fragment of its pathway.

1. glutamate racemase
   L-Glutamate <-> D-Glutamate  (cytoplasm)
   Genes: LOC100281693 and LOC103631225 and LOC100280444

Genes: LOC100281693, LOC103631225, LOC100280444

Subsystem: D-Glutamine and D-glutamate metabolism